Left side:
- 1-(9Z-octadecenoyl)-sn-glycero-3-phospho-(1'-sn-glycerol) [1-(9Z-octadecenoyl)-sn-glycero-3-phospho-(1'-sn-glycerol)(1−)]: CHEBI:72828; formula C24H46O9P, charge -1; SMILES CCCCCCCC/C=C\CCCCCCCC(=O)OC[C@@H](O)COP(=O)([O-])OC[C@@H](O)CO
- H2O [water]: CHEBI:15377; formula H2O, charge 0; SMILES O
Right side:
- sn-glycero-3-phospho-(1'-sn-glycerol) [sn-glycero-3-phospho-(1'-sn-glycerol)(1−)]: CHEBI:64717; formula C6H14O8P, charge -1; SMILES O=P([O-])(OC[C@H](O)CO)OC[C@@H](O)CO
- (9Z)-octadecenoate [oleate]: CHEBI:30823; formula C18H33O2, charge -1; SMILES CCCCCCCC/C=C\CCCCCCCC(=O)[O-]
- H(+) [hydron]: CHEBI:15378; formula H, charge 1; SMILES [H+]
Reaction SMILES (left to right): CCCCCCCC/C=C\CCCCCCCC(=O)OC[C@@H](O)COP(=O)([O-])OC[C@@H](O)CO.[H]O[H]>>O=P([O-])(OC[C@H](O)CO)OC[C@@H](O)CO.CCCCCCCC/C=C\CCCCCCCC(=O)[O-].[H+]
Status: approved, chemically balanced.

Enzymes curated in Swiss-Prot (8 proteins, 8 organisms):
- Mus musculus (Mouse): Abhd12, Lysophosphatidylserine lipase ABHD12 (Q99LR1; physiological direction left-to-right; experimental; PMID:23297193)
- Bos taurus (Bovine): ABHD12, Lysophosphatidylserine lipase ABHD12 (Q08DW9; by similarity)
- Danio rerio (Zebrafish) (Brachydanio rerio): abhd12, Lysophosphatidylserine lipase ABHD12 (Q08C93; by similarity)
- Gallus gallus (Chicken): ABHD12, Lysophosphatidylserine lipase ABHD12 (Q5ZIN0; by similarity)
- Homo sapiens (Human): ABHD12, Lysophosphatidylserine lipase ABHD12 (Q8N2K0; by similarity)
- Macaca fascicularis (Crab-eating macaque) (Cynomolgus monkey): ABHD12, Lysophosphatidylserine lipase ABHD12 (Q4R766; by similarity)
- Rattus norvegicus (Rat): Abhd12, Lysophosphatidylserine lipase ABHD12 (Q6AYT7; by similarity)
- Xenopus tropicalis (Western clawed frog) (Silurana tropicalis): abhd12, Lysophosphatidylserine lipase ABHD12 (B4F753; by similarity)

Literature: PMID:38447580, PMID:23297193

These participants make up RHEA:44584: 1-(9Z-octadecenoyl)-sn-glycero-3-phospho-(1'-sn-glycerol) + H2O = sn-glycero-3-phospho-(1'-sn-glycerol) + (9Z)-octadecenoate + H(+)
